Organism: Biscogniauxia sp. No. 71-10-1-1

Genes, in cluster order
- BnMS (XCB07186.1; 322 aa, -): terpene synthase BnMS
- BnP450 (XCB07187.1; 512 aa, +): cytochrome P450 monooxygenase BnP450

References: PMID 39182256

The cluster makes myrothec-15(17)-en-7-ol-5-one (FunBGCs FBGC00761).